Organism: Homo sapiens
Source: UniProt tissue, tissue

Members (30):
- AKAP13, ATXN2L, CBFA2T3, CCRL2, CD63, DOCK2, EPHB4, EPS8, FOLR2, FOXC1, GNA15, HSH2D, INPP5D, LGALS1, MICAL1, MS4A3, MYO1G, NCF4, NFE2, PLAAT3, PTPN6, RASSF1, RHOH, SLC22A16, SYK, TET2, VAV1, YES1, ZBTB25, ZNF521

Category: Hematopoietic cells